Organism: Homo sapiens
Source: CORUM
Cell line: differentiated HL-60 cells, overexpressing CXCR2
Purification: anti bait coimmunoprecipitation
Reference: PMID 21876773

Subunits (2):
- YWHAG (tyrosine 3-monooxygenase/tryptophan 5-monooxygenase activation protein gamma): 14-3-3 protein gamma
- CXCR2 (C-X-C motif chemokine receptor 2): C-X-C chemokine receptor type 2

Complex: CXCR2-YWHAG complex, unstimulated
The interaction of CXCR2 with 14-3-3 gamma represents a potential novel link to signaling pathways through its function as an adaptor molecule that is a known regulator of G-protein signaling (RGS) proteins.
Synonyms: 14-3-3 gamma-CXCR2 complex, unstimulated
Functions: G protein-coupled receptor signaling pathway; chemokine-mediated signaling pathway
